# Nts
Organism: Mus musculus
Protein name: Neurotensin/neuromedin N

Receptors in cell-cell communication lists:
1. Ntsr1 (Neurotensin receptor type 1): listed by Baccin 2020, Cain 2020, CellChatDB v2, CellTalkDB, ConnectomeDB2025, LIANA mouse consensus, NeuronChatDB, NicheNet v1, OmniPath ligrecextra, Skelly 2018, Yuzwa 2016; NTS signalling; secreted signaling; KEGG: mmu04080; Neuropeptide; inferred from the human pair; stimulation; secreted ligand; curators' verdict: not expressed; PMID 24121693, 10930533, 11559354, 11801734, 11811984, 1331689, 16087676, 1694443, 23140271, 11723247, 17620610, 23597562, 31945771
2. Ntsr2 (Neurotensin receptor type 2): listed by Baccin 2020, Cain 2020, CellChatDB v2, CellTalkDB, ConnectomeDB2025, LIANA mouse consensus, NeuronChatDB, NicheNet v1, OmniPath ligrecextra, Skelly 2018; NTS signalling; secreted signaling; KEGG: mmu04080; Neuropeptide; inferred from the human pair; stimulation; secreted ligand; curators' verdict: not expressed; PMID 24121693, 11801734, 9851594, 16087676, 11723247
3. Sort1 (Sortilin): listed by Baccin 2020, Cain 2020, CellChatDB v2, CellTalkDB, LIANA mouse consensus, NicheNet v1, OmniPath ligrecextra, Skelly 2018; NTS signalling; secreted signaling; predicted; secreted ligand; curators' verdict: not expressed; PMID 34038712, 19929816, 24985322, 16087676, 9756851, 14985763, 21261755, 19122660, 24128306
4. Ngfr (Tumor necrosis factor receptor superfamily member 16): listed by Cain 2020, CellTalkDB, LIANA mouse consensus, NicheNet v1, OmniPath ligrecextra, Skelly 2018; predicted; PMID 24121693, 15654845, 32196115
5. Adra1a (Alpha-1A adrenergic receptor): listed by NicheNet v1; predicted
6. Adra1b (Alpha-1B adrenergic receptor): listed by NicheNet v1; predicted
7. Adra1d (Alpha-1D adrenergic receptor): listed by NicheNet v1; predicted
8. Agtr1a (Type-1 angiotensin II receptor A): listed by NicheNet v1; predicted
9. Avpr1a (Vasopressin V1a receptor): listed by NicheNet v1; predicted
10. Avpr1b (Vasopressin V1b receptor): listed by NicheNet v1; predicted
11. Bdkrb1 (B1 bradykinin receptor): listed by NicheNet v1; predicted
12. Bdkrb2 (B2 bradykinin receptor): listed by NicheNet v1; predicted
13. Casr (Extracellular calcium-sensing receptor): listed by NicheNet v1; predicted
14. Cckar (Cholecystokinin receptor type A): listed by NicheNet v1; predicted
15. Cckbr (Gastrin/cholecystokinin type B receptor): listed by NicheNet v1; predicted
16. Chrm1 (Muscarinic acetylcholine receptor M1): listed by NicheNet v1; predicted
17. Chrm3 (Muscarinic acetylcholine receptor M3): listed by NicheNet v1; predicted
18. Chrm5 (Muscarinic acetylcholine receptor M5): listed by NicheNet v1; predicted
19. Cysltr1 (Cysteinyl leukotriene receptor 1): listed by NicheNet v1; predicted
20. Cysltr2 (Cysteinyl leukotriene receptor 2): listed by NicheNet v1; predicted
21. Ednra (Endothelin-1 receptor): listed by NicheNet v1; predicted
22. Ednrb (Endothelin receptor type B): listed by NicheNet v1; predicted
23. F2r (Proteinase-activated receptor 1): listed by NicheNet v1; predicted
24. F2rl1 (Proteinase-activated receptor 2): listed by NicheNet v1; predicted
25. F2rl2 (Proteinase-activated receptor 3): listed by NicheNet v1; predicted
26. F2rl3 (Proteinase-activated receptor 4): listed by NicheNet v1; predicted
27. Ffar1 (Free fatty acid receptor 1): listed by NicheNet v1; predicted
28. Ffar2 (Free fatty acid receptor 2): listed by NicheNet v1; predicted
29. Ffar3 (Free fatty acid receptor 3): listed by NicheNet v1; predicted
30. Fpr2 (Formyl peptide receptor 2): listed by NicheNet v1; predicted
31. Gcgr (Glucagon receptor): listed by NicheNet v1; predicted
32. Ghsr (Growth hormone secretagogue receptor type 1): listed by NicheNet v1; predicted
33. Gnrhr (Gonadotropin-releasing hormone receptor): listed by NicheNet v1; predicted
34. Gpr132 (Probable G protein-coupled receptor 132): listed by NicheNet v1; predicted
35. Gpr17 (Uracil nucleotide/cysteinyl leukotriene receptor): listed by NicheNet v1; predicted
36. Gpr4 (G protein-coupled receptor 4): listed by NicheNet v1; predicted
37. Gpr65 (G protein-coupled receptor 65): listed by NicheNet v1; predicted
38. Gpr68 (G protein-coupled receptor 68): listed by NicheNet v1; predicted
39. Gprc6a (G protein-coupled receptor family C group 6 member A): listed by NicheNet v1; predicted
40. Grm1 (Metabotropic glutamate receptor 1): listed by NicheNet v1; predicted
41. Grm5 (Metabotropic glutamate receptor 5): listed by NicheNet v1; predicted
42. Grpr (Gastrin-releasing peptide receptor): listed by NicheNet v1; predicted
43. Hcrtr1 (Orexin/Hypocretin receptor type 1): listed by NicheNet v1; predicted
44. Hcrtr2 (Orexin receptor type 2): listed by NicheNet v1; predicted
45. Hrh1 (Histamine H1 receptor): listed by NicheNet v1; predicted
46. Htr2a (5-hydroxytryptamine receptor 2A): listed by NicheNet v1; predicted
47. Htr2b (5-hydroxytryptamine receptor 2B): listed by NicheNet v1; predicted
48. Htr2c (5-hydroxytryptamine receptor 2C): listed by NicheNet v1; predicted
49. Kiss1r (KiSS-1 receptor): listed by NicheNet v1; predicted
50. Lpar1 (Lysophosphatidic acid receptor 1): listed by NicheNet v1; predicted
51. Lpar2 (Lysophosphatidic acid receptor 2): listed by NicheNet v1; predicted
52. Lpar3 (Lysophosphatidic acid receptor 3): listed by NicheNet v1; predicted
53. Lpar4 (Lysophosphatidic acid receptor 4): listed by NicheNet v1; predicted
54. Lpar5 (Lysophosphatidic acid receptor 5): listed by NicheNet v1; predicted
55. Lpar6 (Lysophosphatidic acid receptor 6): listed by NicheNet v1; predicted
56. Ltb4r1: listed by NicheNet v1; predicted
57. Ltb4r2 (Leukotriene B4 receptor 2): listed by NicheNet v1; predicted
58. Mchr1 (Melanin-concentrating hormone receptor 1): listed by NicheNet v1; predicted
59. Nmbr (Neuromedin-B receptor): listed by NicheNet v1; predicted
60. Nmur1 (Neuromedin-U receptor 1): listed by NicheNet v1; predicted
61. Nmur2 (Neuromedin-U receptor 2): listed by NicheNet v1; predicted
62. Npffr1: listed by NicheNet v1; predicted
63. Npffr2 (Neuropeptide FF receptor 2): listed by NicheNet v1; predicted
64. Npsr1 (Neuropeptide S receptor): listed by NicheNet v1; predicted
65. Opn4 (Melanopsin): listed by NicheNet v1; predicted
66. Oxtr (Oxytocin receptor): listed by NicheNet v1; predicted
67. P2ry1 (P2Y purinoceptor 1): listed by NicheNet v1; predicted
68. P2ry10 (Putative P2Y purinoceptor 10): listed by NicheNet v1; predicted
69. P2ry2 (P2Y purinoceptor 2): listed by NicheNet v1; predicted
70. P2ry6 (P2Y purinoceptor 6): listed by NicheNet v1; predicted
71. Prokr1 (Prokineticin receptor 1): listed by NicheNet v1; predicted
72. Prokr2 (Prokineticin receptor 2): listed by NicheNet v1; predicted
73. Ptafr (Platelet-activating factor receptor): listed by NicheNet v1; predicted
74. Ptger1 (Prostaglandin E2 receptor EP1 subtype): listed by NicheNet v1; predicted
75. Ptgfr (Prostaglandin F2-alpha receptor): listed by NicheNet v1; predicted
76. Qrfpr (Pyroglutamylated RF-amide peptide receptor): listed by NicheNet v1; predicted
77. Tacr1 (Substance-P receptor): listed by NicheNet v1; predicted
78. Tacr2 (Substance-K receptor): listed by NicheNet v1; predicted
79. Tacr3 (Neuromedin-K receptor): listed by NicheNet v1; predicted
80. Tbxa2r (Thromboxane A2 receptor): listed by NicheNet v1; predicted
81. Trhr (Thyrotropin-releasing hormone receptor): listed by NicheNet v1; predicted
82. Uts2r (Urotensin-2 receptor): listed by NicheNet v1; predicted
83. Xcr1 (Chemokine XC receptor 1): listed by NicheNet v1; predicted